Coordinate regulation by NR signaling pathways of genes encoding enzymes in the de novo purine base biosynthesis pathway
Transcriptomine, a web resource for nuclear receptor signaling transcriptomes. Scott A. Ochsner, et al. Physiol Genomics. 2012 Sep 1;44(17):853-863. PMC3472459, Fig. 5

Coordinate regulation by NR signaling pathways of genes encoding enzymes in the de novo purine base biosynthesis pathway. All fold changes are ≥2 and P < 0.05 and are previously uninvestigated in the research literature. See Supplementary File S6 for data. Superscript denotes RNA Source: β, pancreatic β-cells; A, 3T3-L1 adipocytes; E, endometrial Ishikawa cells; H, HL-60 cells; HEP, liver HepG2 cells; L, liver; LN, LNCaP cells; M, MCF-7 cells; M-A, MCF-7/AKT cells; M-B, MCF-7/BUS cells; U, uterus; W, white adipose tissue.

Possible Homo sapiens genes, matched automatically to the figure's text: AR, PPARG, HNF4A, SHMT1, PRPS1, PPAT, GART, PAICS, ADSL, ATIC, GMPS
